Organism: Homo sapiens

Regulation collected from pathway and interaction resources:
Signalling regulators without a cited paper, each activates [this gene product]: IL12B, IL12RB1, IL23A, IL23R, JAK2, TYK2 [Wang]
FOSB+JUN complex induces transcription of [this gene product] [CytReg, ExTRI, TRRUST; PMID 10942517, 21357535]
FOSB+JUNB complex induces transcription of [this gene product] [CytReg, ExTRI, TRRUST; PMID 10942517, 21357535]
FOSB+JUND complex induces transcription of [this gene product] [CytReg, ExTRI, TRRUST; PMID 10942517, 21357535]
FOSL1+JUN complex induces transcription of [this gene product] [CytReg, ExTRI, TRRUST; PMID 10942517, 21357535]
FOSL1+JUNB complex induces transcription of [this gene product] [CytReg, ExTRI, TRRUST; PMID 10942517, 21357535]
FOSL1+JUND complex induces transcription of [this gene product] [CytReg, ExTRI, TRRUST; PMID 10942517, 21357535]
FOSL2+JUN complex induces transcription of [this gene product] [CytReg, ExTRI, TRRUST; PMID 10942517, 21357535]
FOSL2+JUNB complex induces transcription of [this gene product] [CytReg, ExTRI, TRRUST; PMID 10942517, 21357535]
FOSL2+JUND complex induces transcription of [this gene product] [CytReg, ExTRI, TRRUST; PMID 10942517, 21357535]
FOS+JUN complex induces transcription of [this gene product] [CytReg, ExTRI, TRRUST; PMID 10942517, 21357535]
FOS+JUNB complex induces transcription of [this gene product] [CytReg, ExTRI, TRRUST; PMID 10942517, 21357535]
FOS+JUND complex induces transcription of [this gene product] [CytReg, ExTRI, TRRUST; PMID 10942517, 21357535]
JUN complex induces transcription of [this gene product] [CytReg, ExTRI, TRRUST; PMID 10942517, 21357535]
JUN (Transcription factor Jun) induces transcription of [this gene product] [CytReg, ENCODE-proximal, ExTRI, RegNetwork, TRED, TRRUST, DoRothEA confidence A; PMID 10942517, 21357535]
JUNB complex induces transcription of [this gene product] [CytReg, ExTRI, TRRUST; PMID 10942517, 21357535]
JUNB+JUND complex induces transcription of [this gene product] [CytReg, ExTRI, TRRUST; PMID 10942517, 21357535]
JUND complex induces transcription of [this gene product] [CytReg, ExTRI, TRRUST; PMID 10942517, 21357535]
JUN+JUNB complex induces transcription of [this gene product] [CytReg, ExTRI, TRRUST; PMID 10942517, 21357535]
JUN+JUND complex induces transcription of [this gene product] [CytReg, ExTRI, TRRUST; PMID 10942517, 21357535]
STAT6 (Signal transducer and activator of transcription 6) induces transcription of [this gene product] [CytReg, ExTRI, NTNU.Curated; PMID 20620946, 21357535]
AR (Androgen receptor) regulates transcription of [this gene product] [HTRIdb; PMID 20610535]
CEBPA (CCAAT/enhancer-binding protein alpha) represses transcription of [this gene product] [CytReg, GEREDB; PMID 10942517]
CEBPB (CCAAT/enhancer-binding protein beta) induces transcription of [this gene product] [CytReg, RegNetwork, TRED, TRRUST, DoRothEA confidence A; PMID 10942517]
ETS1 (Protein C-ets-1) induces transcription of [this gene product] [CytReg; PMID 22266280]
EZH2 (Histone-lysine N-methyltransferase EZH2) induces transcription of [this gene product] [CytReg; PMID 28109288]
FOXP3 (Forkhead box protein P3) regulates transcription of [this gene product] [HTRIdb; PMID 20554955]
GATA3 (Trans-acting T-cell-specific transcription factor GATA-3) induces transcription of [this gene product] [CytReg; PMID 21536806]
hsa-miR-205-5p targets the mRNA of [this gene product] [miRTarBase, ncRDeathDB; PMID 20737563, 23212344]
hsa-miR-203a-3p targets the mRNA of [this gene product] [miRTarBase; PMID 22917968]
hsa-miR-205-3p targets the mRNA of [this gene product] [ncRDeathDB; PMID 20737563]

Intercellular roles and location: ecm, extracellular, intracellular, ligand, secreted, transmembrane
SignaLink pathways: JAK/STAT

Target: IL24
Identifier: Q13007
Protein name: Interleukin-24